Caption: A dual role of SLC7A11 in regulating ferroptosis versus disulfidptosis. SLC7A11 acts as an antiporter that imports extracellular cystine and exports intracellular glutamate. Once inside cells, cystine is reduced to cysteine, which supports GSH- and GPX4-dependent suppression of lipid peroxidation, thereby inhibiting ferroptosis. Therefore, SLC7A11 acts as a negative regulator of ferroptosis. Cystine reduction to cysteine consumes the reducing equivalent NADPH, which is mainly generated via glucose-fueled PPP. Under disulfide stress conditions, such as glucose deprivation or PPP inhibition in SLC7A11-high cells, cystine reduction is impaired, leading to aberrant accumulation of cystine and induction of disulfidptosis. Consequently, SLC7A11 has a promoting role in disulfidptosis. Created in BioRender. SLC7A11: solute carrier family 7 member 1; GSH: synthesis of glutathione; GPX4: glutathione peroxidase 4; NADPH: reduced nicotinamide adenine dinucleotide phosphate; PPP: pentose phosphate pathway
Paper: Disulfidptosis and its emerging relevance in cancer and immunity. Qidong Li, et al. Ferroptosis Oxid Stress. 2025;1(NA). PMC12879491, F1
Pathway figure: Dual role of SLC7A11 in regulating ferroptosis versus disulfidptosis
